A compound

## Properties
  Formula: C3H6O2S
  Exact mass: 106.0089
  Mol weight: 106.15

## Reactions
  Dimethylsulfonioacetate + L-Homocysteine <=> this compound + L-Methionine + H+ (R04153, EC 2.1.1.3)

The compound described above: S-Methylthioglycolate
KEGG compound C03173
Also called: (Methylsulfanyl)acetic acid; (Methylthio)acetic acid; (Methylsulfanyl)acetate

## Cross-references
  CAS: 2444-37-3
  PubChem: 6055
  ChEBI: 173329 47870
  PDB-CCD: MTG[PDBj]
  NIKKAJI: J135.765D
